alpha-Tocopherol
Organism: Homo sapiens

Receptors in cell-cell communication lists:
- NPC1L1 (NPC1-like intracellular cholesterol transporter 1): listed by MEBOCOST; metabolite receptor
- NR1I2 (Nuclear receptor subfamily 1 group I member 2): listed by MetaLinksDB; metabolite binding; score 815
- PPARG (Peroxisome proliferator-activated receptor gamma): listed by MetaLinksDB; metabolite activation; score 954
- SCARB1 (Scavenger receptor class B member 1): listed by MEBOCOST; metabolite receptor